Organism: Bacillus subtilis 168
Source: SubtiWiki

Genes in order:
1. yerA (BSU_06560): N6-methyladenosine deaminase
2. yerB (BSU_06570): unknown
3. yerC (BSU_06580): unknown

Operon: yerA->yerC operon
